(S)-2-methylmalate hydro-lyase
KEGG reaction R03693

Equation:
(S)-2-Methylmalate <=> Mesaconate + H2O

Compounds:
- H2O (C00001, H2O)
- Mesaconate (C01732, C5H6O4)
- (S)-2-Methylmalate (C02614, C5H8O5)

Substrate-product pairs:
- Mesaconate / (S)-2-Methylmalate (RC00976)

Pathways:
- C5-Branched dibasic acid metabolism (map00660)
- Metabolic pathways (map01100)

Enzymes:
- (S)-2-methylmalate dehydratase (EC 4.2.1.34)

Cross-references:
- RHEA: 13532
